Candidate Homo sapiens genes, from OCR of the figure and alias matching: SLC6A3, RAB5A, PRKCB, PRKCQ, PRKCH, PRKCZ, PRKCE, PRKCD, PRKCA, PRKCG, PRKD3, PRKCI

Caption: Dynamic DAT trafficking is a rheostat that fine-tunes DA signaling. Under basal conditions DAT continually cycles through the endocytic pathway. Upon PKC activation, DAT internalization is accelerated, and DAT recycling back to the cell surface is attenuated. Thus, DAT accumulates in recycling endosomes, and DAT surface pools are depleted.
Paper: The Dopamine Transporter Constitutively Internalizes and Recycles in a Protein Kinase C-regulated Manner in Stably Transfected PC12 Cell Lines. Merewyn K. Loder, et al. J Biol Chem. ;278(24):22168-22174. PMC2597781, F5
Pathway figure: Dopamine Transporter Constitutively Internalizes and Recycles in a Protein Kinase C-regulated Manner in Stably Transfected PC12 Cell Lines
